Streptozocin (part 8 of 25)
Rattus norvegicus, Comparative Toxicogenomics Database, MeSH D013311

- [Resveratrol co-treated with Streptozocin] results in increased expression of LCN2 mRNA (PMID 25905778)
- [Streptozocin co-treated with Fructose] results in increased expression of LCN2 protein (PMID 30551545)
- [Streptozocin co-treated with iomeprol] results in increased expression of LCN2 protein (PMID 26474837)
- Trientine inhibits the reaction [Streptozocin results in increased expression of LDHB protein] (PMID 19634143, 21136691)
- morin analog inhibits the reaction [[Streptozocin co-treated with Dietary Fats] results in increased expression of LEP protein] (PMID 24854284)
- [Streptozocin co-treated with Dietary Fats] results in increased expression of LEP protein (PMID 24854284)
- Zinc Compounds inhibits the reaction [[Streptozocin co-treated with Dietary Fats] results in increased expression of LEP protein] (PMID 24854284)
- [Resveratrol co-treated with Streptozocin] results in increased expression of LGALS3 mRNA (PMID 25905778)
- vanadyl sulfate inhibits the reaction [Streptozocin results in increased expression of LGALS3 mRNA] (PMID 16684804)
- Acetates inhibits the reaction [[Streptozocin co-treated with Fructose] results in decreased expression of LHB protein] (PMID 34656705)
- carvacrol affects the reaction [Streptozocin results in decreased expression of LHB protein] (PMID 32153207)
- [Streptozocin co-treated with Fructose] results in decreased expression of LHB protein (PMID 34656705)
- carvacrol affects the reaction [Streptozocin results in decreased expression of LHCGR mRNA] (PMID 32153207)
- carvacrol affects the reaction [Streptozocin results in decreased expression of LHCGR protein] (PMID 32153207)
- fasudil inhibits the reaction [Streptozocin results in increased phosphorylation of LIMK2 protein] (PMID 22062134)
- vanadyl sulfate inhibits the reaction [Streptozocin results in increased expression of LIPE mRNA] (PMID 16684804)
- Chlorogenic Acid results in decreased susceptibility to [[Streptozocin co-treated with Niacinamide] results in decreased activity of LPL protein] (PMID 20696151)
- myricetin inhibits the reaction [[Streptozocin co-treated with Cadmium] results in decreased activity of LPL protein] (PMID 25240712)
- [Streptozocin co-treated with Cadmium] results in decreased activity of LPL protein (PMID 25240712)
- [Streptozocin co-treated with Niacinamide] results in decreased activity of LPL protein (PMID 20696151)
- [tetrahydrocurcumin co-treated with Chlorogenic Acid] results in decreased susceptibility to [[Streptozocin co-treated with Niacinamide] results in decreased activity of LPL protein] (PMID 20696151)
- tetrahydrocurcumin results in decreased susceptibility to [[Streptozocin co-treated with Niacinamide] results in decreased activity of LPL protein] (PMID 20696151)
- [Resveratrol co-treated with Streptozocin] results in increased expression of LST1 mRNA (PMID 25905778)
- vanadyl sulfate inhibits the reaction [Streptozocin results in increased expression of LYZ mRNA] (PMID 16684804)
- [Dietary Fats co-treated with Streptozocin co-treated with Carbamazepine] results in increased expression of MAP1LC3A protein (PMID 35786680)
- dapagliflozin inhibits the reaction [Streptozocin results in decreased expression of MAP1LC3B mRNA] (PMID 37352119)
- [[Streptozocin co-treated with Carbamazepine] affects the susceptibility to Dietary Fats] which results in decreased expression of MAP1LC3B mRNA (PMID 35786680)
- [Zinc co-treated with Selenium] inhibits the reaction [Streptozocin results in increased expression of MAP1LC3B protein] (PMID 32233808)
- Vitamin B 12 inhibits the reaction [Streptozocin results in decreased expression of MAP2 protein] (PMID 38049026)
- Resveratrol inhibits the reaction [Streptozocin results in increased expression of MAP3K5 protein] (PMID 26499206)
- 1,3-dimethoxy-5-methyl-2-(3-methyl-6-(1-methylethenyl)-2-cyclohexen-1-yl)benzene inhibits the reaction [4-(3-3,4-p-menthadien-(1,8)-yl)olivetol inhibits the reaction [Streptozocin results in decreased phosphorylation of MAPK1 protein]] (PMID 29274332)
- 4-(3-3,4-p-menthadien-(1,8)-yl)olivetol inhibits the reaction [Streptozocin results in decreased phosphorylation of MAPK1 protein] (PMID 29274332)
- arjunolic acid inhibits the reaction [Streptozocin results in increased phosphorylation of and results in increased activity of MAPK1 protein] (PMID 19133311)
- arjunolic acid inhibits the reaction [Streptozocin results in increased phosphorylation of MAPK1 protein] (PMID 19682444, 20053369)
- baicalin inhibits the reaction [Streptozocin results in increased phosphorylation of MAPK1 protein] (PMID 34414639)
- Botulinum Toxins, Type A inhibits the reaction [Streptozocin results in increased phosphorylation of MAPK1 protein] (PMID 30583000)
- capsazepine inhibits the reaction [Streptozocin results in increased phosphorylation of MAPK1 protein] (PMID 30583000)
- diphenyldiselenide inhibits the reaction [Streptozocin results in increased phosphorylation of MAPK1 protein] (PMID 33639173)
- Donepezil inhibits the reaction [Streptozocin results in decreased phosphorylation of MAPK1 protein] (PMID 23562514)
- Memantine inhibits the reaction [Streptozocin results in decreased phosphorylation of MAPK1 protein] (PMID 23562514)
- Metformin inhibits the reaction [Streptozocin results in increased phosphorylation of MAPK1 protein] (PMID 33639173)
- Pioglitazone inhibits the reaction [Streptozocin results in increased expression of MAPK1 mRNA] (PMID 17063547)
- Pioglitazone inhibits the reaction [Streptozocin results in increased expression of MAPK1 protein] (PMID 17063547)
- Resveratrol inhibits the reaction [Streptozocin results in increased phosphorylation of and results in increased activity of MAPK1 protein] (PMID 20474069)
- Resveratrol inhibits the reaction [Streptozocin results in increased phosphorylation of MAPK1 protein] (PMID 21300041)
- RN 1734 inhibits the reaction [Streptozocin results in increased phosphorylation of MAPK1 protein] (PMID 30583000)
- Streptozocin results in increased phosphorylation of and results in increased activity of MAPK1 protein (PMID 19133311, 20474069)
- U 0126 inhibits the reaction [Streptozocin results in increased phosphorylation of MAPK1 protein] (PMID 30583000)
- xanthoceraside inhibits the reaction [Streptozocin results in decreased phosphorylation of MAPK1 protein] (PMID 23562514)
- Atorvastatin inhibits the reaction [Streptozocin results in increased phosphorylation of MAPK14 protein] (PMID 17589825)
- 1,3-dimethoxy-5-methyl-2-(3-methyl-6-(1-methylethenyl)-2-cyclohexen-1-yl)benzene inhibits the reaction [4-(3-3,4-p-menthadien-(1,8)-yl)olivetol inhibits the reaction [Streptozocin results in decreased phosphorylation of MAPK3 protein]] (PMID 29274332)
- 4-(3-3,4-p-menthadien-(1,8)-yl)olivetol inhibits the reaction [Streptozocin results in decreased phosphorylation of MAPK3 protein] (PMID 29274332)
- arjunolic acid inhibits the reaction [Streptozocin results in increased phosphorylation of and results in increased activity of MAPK3 protein] (PMID 19133311)
- arjunolic acid inhibits the reaction [Streptozocin results in increased phosphorylation of MAPK3 protein] (PMID 19682444, 20053369)
- baicalin inhibits the reaction [Streptozocin results in increased phosphorylation of MAPK3 protein] (PMID 34414639)
- Botulinum Toxins, Type A inhibits the reaction [Streptozocin results in increased phosphorylation of MAPK3 protein] (PMID 30583000)
- capsazepine inhibits the reaction [Streptozocin results in increased phosphorylation of MAPK3 protein] (PMID 30583000)
- diphenyldiselenide inhibits the reaction [Streptozocin results in increased phosphorylation of MAPK3 protein] (PMID 33639173)
- Donepezil inhibits the reaction [Streptozocin results in decreased phosphorylation of MAPK3 protein] (PMID 23562514)
- Memantine inhibits the reaction [Streptozocin results in decreased phosphorylation of MAPK3 protein] (PMID 23562514)
- Metformin inhibits the reaction [Streptozocin results in increased phosphorylation of MAPK3 protein] (PMID 33639173)
- Resveratrol inhibits the reaction [Streptozocin results in increased phosphorylation of and results in increased activity of MAPK3 protein] (PMID 20474069)
- Resveratrol inhibits the reaction [Streptozocin results in increased phosphorylation of MAPK3 protein] (PMID 21300041)
- RN 1734 inhibits the reaction [Streptozocin results in increased phosphorylation of MAPK3 protein] (PMID 30583000)
- Streptozocin results in increased phosphorylation of and results in increased activity of MAPK3 protein (PMID 19133311, 20474069)
- U 0126 inhibits the reaction [Streptozocin results in increased phosphorylation of MAPK3 protein] (PMID 30583000)
- xanthoceraside inhibits the reaction [Streptozocin results in decreased phosphorylation of MAPK3 protein] (PMID 23562514)
- Ramipril inhibits the reaction [Streptozocin results in increased phosphorylation of MAPK8 protein] (PMID 31062909)
- [Resveratrol co-treated with Ramipril] inhibits the reaction [Streptozocin results in increased phosphorylation of MAPK8 protein] (PMID 31062909)
- Resveratrol inhibits the reaction [Streptozocin results in increased phosphorylation of MAPK8 protein] (PMID 31062909)
- chromium mesoporphyrin inhibits the reaction [Hemin inhibits the reaction [Streptozocin results in increased expression of MAPK9 mRNA]] (PMID 19190261)
- Hemin inhibits the reaction [Streptozocin results in increased expression of MAPK9 mRNA] (PMID 19190261)
- Melatonin inhibits the reaction [Streptozocin results in increased phosphorylation of MAPT protein] (PMID 31833155)
- Melatonin metabolite inhibits the reaction [Streptozocin results in increased phosphorylation of MAPT protein] (PMID 31833155)
- N-acetyl-N-formyl-5-methoxykynurenamine inhibits the reaction [Streptozocin results in increased phosphorylation of MAPT protein] (PMID 31833155)
- 20-alpha-Dihydroprogesterone inhibits the reaction [Streptozocin results in decreased expression of MBP mRNA] (PMID 20349157)
- Progesterone inhibits the reaction [Streptozocin results in decreased expression of MBP mRNA] (PMID 20349157)
- Vitamin B 12 inhibits the reaction [Streptozocin results in decreased expression of MBP protein] (PMID 38049026)
- Trientine inhibits the reaction [Streptozocin results in increased expression of MDH1 protein] (PMID 21136691)
- Trientine inhibits the reaction [Streptozocin results in decreased expression of MDH2 protein] (PMID 19634143)
- Streptozocin results in decreased activity of and results in decreased expression of MEP1A protein (PMID 15942051)
- ferulic acid inhibits the reaction [Streptozocin results in decreased expression of MFN2 protein] (PMID 31029786)
- [Resveratrol co-treated with Streptozocin] results in decreased expression of MGLL mRNA (PMID 25905778)
- [Antagomirs results in decreased expression of MIR140 mRNA] inhibits the reaction [Streptozocin results in decreased expression of SNX12 protein] (PMID 32062618)
- Glyburide inhibits the reaction [Streptozocin results in increased expression of MIR146A mRNA] (PMID 36504472)
- Tropisetron inhibits the reaction [Streptozocin results in increased expression of MIR146A mRNA] (PMID 36504472)
- [Dietary Fats co-treated with Streptozocin] inhibits the reaction [Ovalbumin results in increased expression of MIR152 mRNA] (PMID 36547818)
- Metformin promotes the reaction [[Dietary Fats co-treated with Streptozocin] inhibits the reaction [Ovalbumin results in increased expression of MIR152 mRNA]] (PMID 36547818)
- dapagliflozin inhibits the reaction [Streptozocin results in increased expression of MIR192 mRNA] (PMID 37352119)
- dapagliflozin inhibits the reaction [Streptozocin results in increased expression of MIR21 mRNA] (PMID 37352119)
- [Fructose co-treated with Streptozocin] results in increased expression of MIR33A mRNA (PMID 31468622)
- Ghrelin inhibits the reaction [[Fructose co-treated with Streptozocin] results in increased expression of MIR33A mRNA] (PMID 31468622)
- MIR497 inhibits the reaction [Streptozocin results in decreased expression of MIR497 protein] (PMID 35478295)
- MIR497 inhibits the reaction [Streptozocin results in increased expression of USP15 mRNA] (PMID 35478295)
- MIR497 inhibits the reaction [Streptozocin results in increased expression of USP15 protein] (PMID 35478295)
- Trientine inhibits the reaction [Streptozocin results in decreased expression of MME protein] (PMID 19634143)
- esculetin inhibits the reaction [Streptozocin results in increased expression of MMP13 mRNA] (PMID 21450970)
- benazepril inhibits the reaction [Streptozocin results in decreased expression of MMP2 mRNA] (PMID 16732983, 20821936)
- benazepril inhibits the reaction [Streptozocin results in decreased expression of MMP2 protein] (PMID 16732983, 20821936)
- dapagliflozin inhibits the reaction [Streptozocin results in increased expression of MMP2 mRNA] (PMID 37352119)
- Olive Oil inhibits the reaction [Streptozocin results in increased activity of MMP2 protein] (PMID 25246140)
- rhapontin inhibits the reaction [Streptozocin results in increased expression of MMP2 mRNA] (PMID 32662907)
- Tropisetron inhibits the reaction [Streptozocin results in decreased expression of MMP2 mRNA] (PMID 33387473)
- idebenone inhibits the reaction [Streptozocin results in increased expression of MMP9 protein] (PMID 28648635)
- Olive Oil inhibits the reaction [Streptozocin results in increased activity of MMP9 protein] (PMID 25246140)
- Resveratrol inhibits the reaction [Streptozocin results in increased expression of MMP9 mRNA] (PMID 22191573)
- Rosiglitazone inhibits the reaction [Streptozocin deficiency results in increased expression of MMP9 mRNA] (PMID 19236438)
- Simvastatin inhibits the reaction [Streptozocin results in increased expression of MMP9 mRNA] (PMID 19820293)
- [Streptozocin co-treated with Tobacco Smoke Pollution] results in increased expression of MMP9 protein (PMID 30421503)
- Tropisetron inhibits the reaction [Streptozocin results in decreased expression of MMP9 mRNA] (PMID 33387473)
- Streptozocin results in increased expression of and results in increased activity of MPO protein (PMID 24924950)
- 20-alpha-Dihydroprogesterone inhibits the reaction [Streptozocin results in decreased expression of MPZ mRNA] (PMID 17187935)
- Progesterone inhibits the reaction [Streptozocin results in decreased expression of MPZ mRNA] (PMID 17187935)
- [Resveratrol co-treated with Streptozocin] results in increased expression of MS4A6A mRNA (PMID 25905778)
- [Resveratrol co-treated with Streptozocin] results in increased expression of MS4A6BL1 mRNA (PMID 25905778)
- vanadyl sulfate inhibits the reaction [Streptozocin results in increased expression of MT1A mRNA] (PMID 16684804)
- Zinc promotes the reaction [Streptozocin results in increased expression of MT1A mRNA] (PMID 19369054)
- [Resveratrol co-treated with Streptozocin] results in decreased expression of MTMR7 mRNA (PMID 25905778)
- Resveratrol inhibits the reaction [Streptozocin results in decreased expression of MTOR mRNA] (PMID 26071184)
- Streptozocin results in decreased expression of and results in decreased phosphorylation of MTOR protein (PMID 38706688)
- myrtenol inhibits the reaction [Streptozocin results in increased expression of MYD88 mRNA] (PMID 34477272)
- vanadyl sulfate inhibits the reaction [Streptozocin results in increased expression of MYH3 mRNA] (PMID 16684804)
- Enalapril inhibits the reaction [Streptozocin results in decreased expression of MYH6 mRNA] (PMID 15362513)
- Enalapril inhibits the reaction [Streptozocin results in decreased expression of MYH6 protein] (PMID 15362513)
- Losartan inhibits the reaction [Streptozocin results in decreased expression of MYH6 mRNA] (PMID 15362513)
- Losartan inhibits the reaction [Streptozocin results in decreased expression of MYH6 protein] (PMID 15362513)
- Enalapril inhibits the reaction [Streptozocin results in increased expression of MYH7 mRNA] (PMID 15362513)
- Enalapril inhibits the reaction [Streptozocin results in increased expression of MYH7 protein] (PMID 15362513)
- Losartan inhibits the reaction [Streptozocin results in increased expression of MYH7 mRNA] (PMID 15362513)
- Losartan inhibits the reaction [Streptozocin results in increased expression of MYH7 protein] (PMID 15362513)
- Metformin inhibits the reaction [Streptozocin results in increased activity of NAGLU protein] (PMID 33639173)
- Rosiglitazone inhibits the reaction [[Streptozocin co-treated with Dietary Fats] results in increased expression of NAMPT protein] (PMID 29441829)
- [Streptozocin co-treated with Dietary Fats] results in increased expression of NAMPT protein (PMID 29441829)
- [Resveratrol co-treated with Streptozocin] results in decreased expression of NAT8 mRNA (PMID 25905778)
- 4-phenylbutyric acid inhibits the reaction [Streptozocin results in increased expression of NCF1 mRNA] (PMID 20399799)
- 4-phenylbutyric acid inhibits the reaction [Streptozocin results in increased expression of NCF1 protein] (PMID 20399799)
- Cholesterol, Dietary promotes the reaction [Streptozocin results in increased expression of NCF1 protein] (PMID 14871415)
- Gliclazide inhibits the reaction [[Streptozocin co-treated with Cholesterol, Dietary] results in increased expression of NCF1 protein] (PMID 14871415)
- [Streptozocin co-treated with Cholesterol, Dietary] results in increased expression of NCF1 protein (PMID 14871415)
- [Carbamazepine affects the susceptibility to [Dietary Fats co-treated with Streptozocin]] which results in decreased expression of NCF2 mRNA (PMID 35786680)
- Trientine inhibits the reaction [Streptozocin results in increased expression of NDR1 protein] (PMID 19634143)
- Enalapril inhibits the reaction [Streptozocin results in decreased expression of NDST1 protein] (PMID 15793251)
- Losartan inhibits the reaction [Streptozocin results in decreased expression of NDST1 protein] (PMID 15793251)
- Trientine inhibits the reaction [Streptozocin results in increased expression of NDUFA10 protein] (PMID 21136691)
- Trientine inhibits the reaction [Streptozocin results in increased expression of NDUFAB1 protein] (PMID 19634143)
- Trientine inhibits the reaction [Streptozocin results in increased expression of NDUFS2 protein] (PMID 19634143)
- Trientine inhibits the reaction [Streptozocin results in increased expression of NDUFS4 protein] (PMID 19634143)
- Trientine inhibits the reaction [Streptozocin results in increased expression of NDUFV2 protein] (PMID 19634143)
- 2-tert-butylhydroquinone inhibits the reaction [Streptozocin results in decreased expression of NFE2L2 mRNA] (PMID 35478295)
- 2-tert-butylhydroquinone inhibits the reaction [Streptozocin results in decreased expression of NFE2L2 protein] (PMID 35478295)
- 4-phenylbutyric acid inhibits the reaction [Streptozocin results in increased expression of NFE2L2 mRNA] (PMID 20399799)
- 4-phenylbutyric acid inhibits the reaction [Streptozocin results in increased expression of NFE2L2 protein] (PMID 20399799)
- 7,3'-dihydroxy-4'-methoxyisoflavone inhibits the reaction [[Dietary Fats co-treated with Streptozocin] results in decreased expression of NFE2L2 protein] (PMID 31726037)
- allyl isothiocyanate inhibits the reaction [[Streptozocin co-treated with Dietary Fats] results in decreased expression of NFE2L2 protein] (PMID 30927557)
- benzyloxycarbonylleucyl-leucyl-leucine aldehyde inhibits the reaction [NFE2L2 protein inhibits the reaction [Streptozocin results in increased expression of USP15 protein]] (PMID 35478295)
- bisacurone inhibits the reaction [[Dietary Sugars co-treated with Dietary Fats co-treated with Streptozocin] results in decreased expression of NFE2L2 mRNA] (PMID 36510688)
- chromium histidinate inhibits the reaction [Streptozocin results in decreased expression of NFE2L2 protein] (PMID 22790776)
- Curcumin inhibits the reaction [Streptozocin affects the localization of NFE2L2 protein] (PMID 25541178)
- dapagliflozin inhibits the reaction [Streptozocin results in decreased expression of NFE2L2 mRNA] (PMID 37352119)
- diallyl trisulfide inhibits the reaction [Streptozocin results in decreased expression of NFE2L2 protein] (PMID 23453443)
- [Dietary Fats co-treated with Streptozocin] results in decreased expression of NFE2L2 protein (PMID 31726037)
- [Dietary Sugars co-treated with Dietary Fats co-treated with Streptozocin] results in decreased expression of NFE2L2 mRNA (PMID 36510688)
- Dimethyl Fumarate inhibits the reaction [[Streptozocin co-treated with Dietary Fats] results in decreased expression of NFE2L2 protein] (PMID 36999408)
- diphenyldiselenide inhibits the reaction [Streptozocin results in decreased expression of NFE2L2 mRNA] (PMID 33639173)
- diphenyldiselenide inhibits the reaction [Streptozocin results in decreased expression of NFE2L2 protein] (PMID 33639173)
- Gliclazide inhibits the reaction [[Streptozocin co-treated with Niacinamide] results in decreased expression of NFE2L2 mRNA] (PMID 21439372)
- Gliclazide inhibits the reaction [[Streptozocin co-treated with Niacinamide] results in decreased expression of NFE2L2 protein] (PMID 21439372)
- [Glyburide co-treated with Dimethyl Fumarate] inhibits the reaction [[Streptozocin co-treated with Dietary Fats] results in decreased expression of NFE2L2 protein] (PMID 36999408)
- Glyburide inhibits the reaction [[Dietary Sugars co-treated with Dietary Fats co-treated with Streptozocin] results in decreased expression of NFE2L2 mRNA] (PMID 36510688)
- Glyburide inhibits the reaction [[Streptozocin co-treated with Dietary Fats] results in decreased expression of NFE2L2 protein] (PMID 36999408)
- Glyburide inhibits the reaction [Streptozocin results in increased expression of NFE2L2 mRNA] (PMID 30817903)
- isoquercitrin inhibits the reaction [Streptozocin results in increased expression of NFE2L2 mRNA] (PMID 30817903)
- Metformin inhibits the reaction [[Streptozocin co-treated with Dietary Fats] results in decreased expression of NFE2L2 protein] (PMID 36999408)
- Metformin inhibits the reaction [Streptozocin results in decreased expression of NFE2L2 protein] (PMID 33639173)
- NFE2L2 protein inhibits the reaction [Streptozocin results in increased expression of USP15 protein] (PMID 35478295)
- palbinone inhibits the reaction [Streptozocin results in decreased expression of NFE2L2 mRNA] (PMID 32202043)
- picolinic acid inhibits the reaction [Streptozocin results in decreased expression of NFE2L2 protein] (PMID 22790776)
- Plant Extracts inhibits the reaction [Streptozocin affects the localization of NFE2L2 protein] (PMID 21799698)
- Resveratrol inhibits the reaction [[Streptozocin co-treated with Niacinamide] results in decreased expression of NFE2L2 mRNA] (PMID 21439372)
- Resveratrol inhibits the reaction [[Streptozocin co-treated with Niacinamide] results in decreased expression of NFE2L2 protein] (PMID 21439372)
- Resveratrol inhibits the reaction [Streptozocin results in decreased expression of NFE2L2 mRNA] (PMID 24740756)
- Resveratrol promotes the reaction [Streptozocin affects the localization of NFE2L2 protein] (PMID 24740756)
- rhapontin inhibits the reaction [Streptozocin results in decreased expression of NFE2L2 mRNA] (PMID 32662907)
- rhapontin inhibits the reaction [Streptozocin results in decreased expression of NFE2L2 protein] (PMID 32662907)
- [Streptozocin co-treated with Dietary Fats] results in decreased expression of NFE2L2 protein (PMID 30927557, 36999408)
- [Streptozocin co-treated with Niacinamide] results in decreased expression of NFE2L2 mRNA (PMID 21439372)
- [Streptozocin co-treated with Niacinamide] results in decreased expression of NFE2L2 protein (PMID 21439372)
- Streptozocin results in decreased expression of and results in decreased phosphorylation of NFE2L2 protein (PMID 35442559)
- STUB1 inhibits the reaction [Streptozocin results in decreased expression of and results in decreased phosphorylation of NFE2L2 protein] (PMID 35442559)
- sulforaphane inhibits the reaction [Streptozocin results in decreased expression of NFE2L2 mRNA] (PMID 31173751)
- sulforaphane inhibits the reaction [Streptozocin results in decreased expression of NFE2L2 protein] (PMID 31173751)
- USP15 protein inhibits the reaction [Streptozocin results in decreased expression of NFE2L2 mRNA] (PMID 35478295)
- USP15 protein inhibits the reaction [Streptozocin results in decreased expression of NFE2L2 protein] (PMID 35478295)
- [Zinc co-treated with Selenium] inhibits the reaction [Streptozocin results in decreased expression of NFE2L2 protein] (PMID 32233808)
- Bilirubin inhibits the reaction [[Streptozocin co-treated with Dietary Fats] results in increased expression of NFKB1 mRNA] (PMID 37054934)
- [Dietary Fats co-treated with Streptozocin] results in increased expression of NFKB1 mRNA (PMID 31100278)
- Dimethyl Fumarate inhibits the reaction [[Streptozocin co-treated with Dietary Fats] results in increased expression of NFKB1 protein] (PMID 36999408)
- Fungal Polysaccharides inhibits the reaction [[Dietary Fats co-treated with Streptozocin] results in increased expression of NFKB1 mRNA] (PMID 31100278)
- [Glyburide co-treated with Dimethyl Fumarate] inhibits the reaction [[Streptozocin co-treated with Dietary Fats] results in increased expression of NFKB1 protein] (PMID 36999408)
- Glyburide inhibits the reaction [[Streptozocin co-treated with Dietary Fats] results in increased expression of NFKB1 protein] (PMID 36999408)
- Metformin inhibits the reaction [[Dietary Fats co-treated with Streptozocin] results in increased expression of NFKB1 mRNA] (PMID 31100278)
- Metformin inhibits the reaction [[Streptozocin co-treated with Dietary Fats] results in increased expression of NFKB1 protein] (PMID 36999408)
- [Streptozocin co-treated with Dietary Fats] results in increased expression of NFKB1 mRNA (PMID 37054934)
- [Streptozocin co-treated with Dietary Fats] results in increased expression of NFKB1 protein (PMID 36999408)
- arjunolic acid inhibits the reaction [Streptozocin results in decreased expression of NFKBIA protein] (PMID 20053369)
- arjunolic acid inhibits the reaction [Streptozocin results in increased phosphorylation of NFKBIA protein] (PMID 20053369)
- benazepril inhibits the reaction [Streptozocin results in decreased expression of NFKBIA mRNA] (PMID 17900838)
- bisphenol A diglycidyl ether inhibits the reaction [Calcitriol inhibits the reaction [Streptozocin results in decreased expression of NFKBIA protein]] (PMID 29953732)
- Calcitriol inhibits the reaction [Streptozocin results in decreased expression of NFKBIA protein] (PMID 29953732)
- chromium histidinate inhibits the reaction [Streptozocin results in decreased expression of NFKBIA protein] (PMID 22790776)
- Drugs, Chinese Herbal inhibits the reaction [Streptozocin results in decreased expression of NFKBIA mRNA] (PMID 17900838)
- fasudil inhibits the reaction [Streptozocin results in decreased expression of NFKBIA protein] (PMID 23376009)
- picolinic acid inhibits the reaction [Streptozocin results in decreased expression of NFKBIA protein] (PMID 22790776)
- Quercetin inhibits the reaction [Streptozocin results in increased degradation of NFKBIA protein] (PMID 16177186)
- vanadyl sulfate inhibits the reaction [Streptozocin results in increased expression of NFKBIA mRNA] (PMID 16684804)
- [Resveratrol co-treated with Streptozocin] results in increased expression of NFKBIZ mRNA (PMID 25905778)
- 4-methylcatechol inhibits the reaction [Streptozocin results in decreased expression of NGF protein] (PMID 8195800)
- Butylated Hydroxytoluene inhibits the reaction [Streptozocin results in increased expression of NGF mRNA] (PMID 9748608)
- epalrestat inhibits the reaction [Streptozocin results in decreased expression of NGF protein] (PMID 9628756)
- sorbinil inhibits the reaction [Streptozocin results in increased expression of NGF mRNA] (PMID 9748608)
- Vitamin B 12 inhibits the reaction [Streptozocin results in decreased expression of NGF protein] (PMID 38049026)
- [Resveratrol co-treated with Streptozocin] results in decreased expression of NIM1K mRNA (PMID 25905778)
- Trientine inhibits the reaction [Streptozocin results in increased expression of NIPSNAP protein] (PMID 19634143)
- Streptozocin promotes the reaction [[Oxygen deficiency co-treated with Blood Glucose deficiency] results in increased expression of NKAP mRNA] (PMID 30611788)
- Allopurinol inhibits the reaction [Streptozocin results in increased expression of NLRP3 mRNA] (PMID 23647015)
- Allopurinol inhibits the reaction [Streptozocin results in increased expression of NLRP3 protein] (PMID 23647015)
- Dimethyl Fumarate inhibits the reaction [[Streptozocin co-treated with Dietary Fats] results in increased expression of NLRP3 protein] (PMID 36999408)
- [Glyburide co-treated with Dimethyl Fumarate] inhibits the reaction [[Streptozocin co-treated with Dietary Fats] results in increased expression of NLRP3 protein] (PMID 36999408)
- Glyburide inhibits the reaction [[Streptozocin co-treated with Dietary Fats] results in increased expression of NLRP3 protein] (PMID 36999408)
- myrtenol inhibits the reaction [Streptozocin results in increased expression of NLRP3 mRNA] (PMID 34477272)
- palbinone inhibits the reaction [Streptozocin results in increased expression of NLRP3 protein] (PMID 32202043)
- Quercetin inhibits the reaction [Streptozocin results in increased expression of NLRP3 mRNA] (PMID 23647015)
- Quercetin inhibits the reaction [Streptozocin results in increased expression of NLRP3 protein] (PMID 23647015)
- scutellarin inhibits the reaction [Streptozocin results in increased expression of NLRP3 protein] (PMID 37081038)
- [Streptozocin co-treated with Dietary Fats] results in increased expression of NLRP3 protein (PMID 36999408)
- [Resveratrol co-treated with Streptozocin] results in decreased expression of NMRK1 mRNA (PMID 25905778)
